Metabolic and epigenetic changes associated with pancreatic cancer
One carbon, many roads. Eyal Gottlieb, et al. Cell Death Differ. 2017 Feb;24(2):193-194. PMC5299721, F1

Metabolic and epigenetic changes associated with pancreatic cancer. KRAS oncogenic activation or LKB1 loss of function are known to control glucose metabolism, partly via AMPK. However, the co-occurrence of these oncogenic events in pancreatic cancer leads to increased de novo serine biosynthesis from glucose and to hyper-methylation and transcriptional silencing of retrotransposon elements. These events are required for tumorigenesis and hence they generate dependencies on serine biosynthesis and DNA methylation processes and, with that, potential stratified therapeutic strategies. Red or green boxes indicate proteins that are activated or inhibited, respectively. CH3, methyl group; LTR, long terminal repeats (of retrotransposons); Rx, prospective prescribed therapeutic agents; SAH, S-adenosyl-homocysteine; SAM, S-adenosyl-methionine; SSP, serine biosynthesis pathway; THF, tetrahydrofolate
